Organism: Homo sapiens
Source: DisGeNet, disease

Members (67):
ABCA6, ASRGL1, BCL2, BMP6, CALCRL, CASP8, CCL19, CCR2, CD36, CD3D, CIDEC, CISH, CNTN3, CREM, CTSC, CXCL2, CYP1A1, EMB, ETS2, F13A1, FCGR3B, FGL2, FYB1, GRK2, HSD11B1, IFI30, IFNG, IGSF6, IL10, IL18, IL1A, IL2, IL2RA, IL32, IL4, IL5, IPCEF1, ITGAM, KMO, MEOX1, MRC1, MXD1, NAMPT, NFE2L2, NINJ1, NUMA1, PHLDA1, PIM1, PLAT, PRDX4
QPCT, RAB32, RGS1, SAT1, SELE, SLC2A3, SLC7A5, SOCS1, SOCS2, SPP1, ST6GAL1, STAC, TLR7, TMSB10, TNF, TNFAIP6, UPP1

Category: Dermatitis, Allergic Contact